Organism: Homo sapiens

Regulation collected from pathway and interaction resources:
- CREB1 (Cyclic AMP-responsive element-binding protein 1) activates [this gene product] [SPIKE; PMID 20864035]
- NEK2 (Serine/threonine-protein kinase Nek2) activates [this gene product] [PhosphoSite, SIGNOR; PMID 32289147]
- E2F4 (Transcription factor E2F4) induces transcription of [this gene product] [HTRI, HTRIdb, JASPAR, DoRothEA confidence C; PMID 11799066]
- Phosphorylation at Ser352 by NEK2 [PhosphoSite, SIGNOR; PMID 32289147]

Intercellular roles and location: intracellular

Target: GAS2L1
Identifier: Q99501
Protein name: GAS2-like protein 1